OptFlux repository model iFF708: Pyridoxine (vitamin B6) metabolism
Organism: an organism that the file does not name
11 reactions.

reaction | equation | compartment | EC | gene rule | PMID
PDX3_3: Pyridoxamine 5'-phosphate oxidase | pyridoxine + oxygen <-> hydrogen peroxide + pyridoxal | cytosol | - | - | -
U83_: Pyridoxine kinase | ATP + pyridoxal -> ADP + pyridoxal 5'-phosphate | cytosol | - | - | -
PDX3_2: Pyridoxamine 5'-phosphate oxidase | pyridoxine 5'-phosphate + oxygen <-> hydrogen peroxide + pyridoxal 5'-phosphate | cytosol | - | - | -
PDX3_4: Pyridoxamine 5'-phosphate oxidase | pyridoxal + oxygen + NH3 <-> hydrogen peroxide + pyridoxamine | cytosol | - | - | -
U82_: Pyridoxine kinase | ATP + pyridoxamine -> ADP + pyridoxamine 5'-phosphate | cytosol | - | - | -
U84_: Hypothetical enzyme | pyridoxamine 5'-phosphate -> pyridoxamine + phosphate | cytosol | - | - | -
PDX3_1: Pyridoxamine 5'-phosphate oxidase | pyridoxamine 5'-phosphate + oxygen -> hydrogen peroxide + pyridoxal 5'-phosphate + NH3 | cytosol | - | - | -
PDX3_5: Pyridoxamine 5'-phosphate oxidase | pyridoxamine 5'-phosphate + oxygen -> hydrogen peroxide + pyridoxal 5'-phosphate + NH3 | cytosol | - | - | -
SER1_2: Phosphoserine aminotransferase | 2-oxo-3-hydroxy-4-phosphobutanoate + L-glutamate <-> O-phospho-4-hydroxy-L-threonine + 2-oxoglutarate | cytosol | - | - | -
THR4_2: Threonine synthase | O-phospho-4-hydroxy-L-threonine -> phosphate + 4-hydroxy-L-threonine | cytosol | - | - | -
U81_: Pyridoxine kinase | ATP + pyridoxine -> ADP + pyridoxine 5'-phosphate | cytosol | - | - | -